Pathway figure: Signaling pathways in rheumatoid arthritis: implications for targeted therapy
Paper: Signaling pathways in rheumatoid arthritis: implications for targeted therapy. Qian Ding, et al. Signal Transduct Target Ther. 2023;8:68. PMC9935929, F5
Automatic matches of the figure's words to Homo sapiens gene names (unchecked): SYK, RAC1, NAV2, BTK, MTOR, GSK3B, HIF1A, CTNNB1, ATF2

Caption: Main signaling pathways and their inhibitors related to RA. The JAK signaling pathway, Notch signaling pathway, MAPK signaling pathway, Wnt signaling pathway, PI3K signaling pathway, and SYK signaling pathway are the main signaling pathways involved in the process of RA. Related signalings are often the potential targets for drug discovery
